Brody myopathy
KEGG disease H01129
Category: Nervous system disease; Musculoskeletal disease

Brody myopathy is an autosomal recessive disorder of skeletal muscle function characterized by painless muscle contracture and exercise-induced impairment of muscle relaxation due to a defect of calcium reuptake. Mutations in the human ATP2A1 gene, that encodes one of the SERCA Ca(2+)-ATPases, cause Brody myopathy.

## Genes
ATP2A1 (ATPase sarcoplasmic/endoplasmic reticulum Ca2+ transporting 1)

## Pathways
Calcium signaling pathway (hsa04020)

## Networks
Calcium signaling (nt06528)

## Classification
Human diseases in ICD-11 classification > 08 Diseases of the nervous system > Diseases of neuromuscular junction or muscle > Primary disorders of muscles > 8C7Y  Other specified primary disorders of muscles
Pathway-based classification of diseases > Signal transduction > nt06528  Calcium signaling

## Cross-references
ICD-11: 8C7Y
MeSH: C536607
OMIM: 601003

## References
Drogemuller C et al. Identification of a missense mutation in the bovine ATP2A1 gene in congenital pseudomyotonia of Chianina cattle: an animal model of human Brody disease. Genomics 92:474-7 (2008) doi:10.1016/j.ygeno.2008.07.014
